Pathway figure: PIK3D activation pathway and downstream effects
Paper: APDS in a 3-year-old boy presenting with EBV viremia and hodgkin lymphoma associated with a novel germline heterozygous variant in PIK3CD and with characteristic immune phenotype but no upregulation of the T cell mTOR pathway. Devyani Bakshi, et al. Allergy Asthma Clin Immunol. 2026;22(NA). PMC13107807, F3
Possible Homo sapiens genes, matched automatically to the figure's text: BCR, PIK3CD, MTOR, PDK1

Caption: Schematic representation of PIK3δ activation pathway and downstream effects. The position of our proband’s variant has been marked with respect to the functional domains
